Organism: Homo sapiens

Steps in order:

1. TP53 binds ZNF385A
ZNF385A (HZF) forms a complex with TP53 (p53), interacting with the DNA binding domain of TP53. The complex of TP53 and ZNF385A associates with p53 response elements of cell cycle arrest genes, such as CDKN1A (p21) and stimulates their transcription. Under prolonged stress, ZNF385A undergoes ubiquitination and proteasome-mediated degradation, which coincides with expression of TP53-regulated pro-apoptotic genes (Das et al. 2007).
Inputs: p-S15,S20-TP53 Tetramer + ZNF385A
Outputs: p-S15,S20-TP53 Tetramer:ZNF385A
Location: nucleoplasm
Where:
  p-S15,S20-TP53 Tetramer = complex of 4 p-S15,S20-TP53
  p-S15,S20-TP53: with O-phospho-L-serine at 20, O-phospho-L-serine at 15
  p-S15,S20-TP53 Tetramer:ZNF385A = complex of p-S15,S20-TP53 Tetramer, ZNF385A
PMID: 17719541
Follows, from another pathway: CHEK2 phosphorylates TP53; CHEK1 phosphorylates TP53; PLK3 phosphorylates TP53; TP53 stimulates ZNF385A transcription
Leads to: step 2

2. TP53 in complex with ZNF385A binds the CDKN1A promoter
TP53 (p53) binds at least two p53 response elements in the promoter of the CDKN1A (p21, WAF1) gene (El-Deiry et al. 1993, Espinosa et al. 2003). Formation of the complex of TP53 and ZNF385A (HZF) facilitates binding of TP53 to the CDKN1A promoter (Das et al. 2007).
Inputs: p21 gene (CDKN1A) + p-S15,S20-TP53 Tetramer:ZNF385A
Outputs: p-S15,S20-TP53 Tetramer:ZNF385A:CDKN1A Gene
Location: nucleoplasm
Where:
  p-S15,S20-TP53 Tetramer:ZNF385A:CDKN1A Gene = complex of p21 gene (CDKN1A), p-S15,S20-TP53 Tetramer:ZNF385A
PMID: 14580351, 17719541, 8242752
Leads to: step 3

3. TP53 stimulates CDKN1A (p21) transcription
Binding of TP53 (p53) to its response elements in the promoter of the CDKN1A (p21) gene stimulates CDKN1A transcription (El-Deiry et al. 1993). Binding of ZNF385A (HZF) to the DNA binding domain of TP53 facilitates CDKN1A induction and the consequent cell cycle arrest (Das et al. 2007).
Inputs: p21 gene (CDKN1A) [nucleoplasm]
Outputs: p21 mRNA (CDKN1A) [cytosol]
Positive regulators: p-S15,S20-TP53 Tetramer:ZNF385A:CDKN1A Gene [nucleoplasm] (active unit: p-S15,S20-TP53 Tetramer:ZNF385A)
PMID: 17719541, 8242752
Leads to: step 4, step 5
Leads on, in another pathway, to: GTSE1 binds CDKN1A

4. PCBP4 binds the CDKN1A mRNA
PCBP4 binds the 3'-UTR of the CDKN1A (p21) mRNA and reduces its stability (Scoumanne et al. 2011).
Inputs: PCBP4 + p21 mRNA (CDKN1A)
Outputs: PCBP4:CDKN1A mRNA
Location: cytosol
Where:
  PCBP4:CDKN1A mRNA = complex of PCBP4, p21 mRNA (CDKN1A)
PMID: 20817677
Follows, from another pathway: TP53 stimulates PCBP4 expression; CDKN1A gene transcription is stimulated by FOXO1,FOXO3,FOXO4
Leads to: step 5

5. PCBP4 modulates CDKN1A translation
PCBP4 binding to the 3'-UTR of the CDKN1A (p21) mRNA reduces half-life of the CDKN1A mRNA and the amount of CDKN1A protein. Upon DNA damage, TP53-mediated induction of CDKN1A is rapid, while the induction of PCBP4 is more gradual. It is hypothesized that, under prolonged stress, PCBP4-mediated down-regulation of CDKN1A may switch from G1 cell cycle arrest to G2 arrest, which may precede apoptosis (Scoumanne et al. 2011).
Inputs: p21 mRNA (CDKN1A) [cytosol]
Outputs: CDKN1A [nucleoplasm]
Inhibited by: PCBP4:CDKN1A mRNA [cytosol] (active unit: PCBP4)
PMID: 20817677
Leads on, in another pathway, to: Inactivation of Cyclin E:Cdk2 complexes by p27/p21; Inactivation of Cyclin A:Cdk2 complexes by p27/p21

Members (4): CDKN1A, PCBP4, TP53, ZNF385A

These steps make up the pathway: Transcriptional activation of cell cycle inhibitor p21
Reactome R-HSA-69895

Part of: Transcriptional activation of p53 responsive genes

Both p53-independent and p53-dependent mechanisms of induction of p21 mRNA have been demonstrated. p21 is transcriptionally activated by p53 after DNA damage (el-Deiry et al., 1993).
PMID: 8242752